Regulon: ScrR regulon
Organism: Lactobacillus sakei subsp. sakei 23K
Source: RegPrecise 3
Regulator type: Transcription factor
Regulation mode: repressor
Size: 3 genes in 2 operons
Method: comparative genomics reconstruction; positions are relative to the first gene's start codon
Biological process: Sucrose utilization
Effector: Sucrose-6-phosphate
Regulator family: LacI
Regulator locus tag: LSA1794
Regulog: ScrR - Lactobacillaceae

Regulated operons:
- scrA. Sites: TATGTCAAACGTATGTCATT at -169 (score 6.1); TATGATAATCGTTTGACATA at -101 (score 6.3). Genes: scrA (LSA1792): Sucrose-specific PTS system, EIIABC component (EC 2.7.1.69).
- scrB-scrR. Sites: TATGTCAAACGATTATCATA at -145 (score 6.2); AATGACATACGTTTGACATA at -77 (score 5.9). Genes: scrB (LSA1793): Sucrose-6-phosphate hydrolase (EC 3.2.1.26); scrR (LSA1794): Sucrose utilization transcriptional regulator ScrR, LacI family.
